# (Gal)4 (Glc)1 (GlcNAc)3 (LFuc)2 (Cer)1
KEGG glycan G12023

Properties
* Mass: 1712.6 (Cer)
* Composition: (Gal)4 (Glc)1 (GlcNAc)3 (LFuc)2 (Cer)1

Cross-references
* CCSD
* GlyTouCan: G68074FW
* JCGGDB: JCGG-STR030328
